vindoline, vindorosine and vinblastine biosynthesis

Source: MetaCyc pathway diagram

Identifier: PWY-5292

Processes:
1. 3-α(S)-strictosidine + H2O => D-glucopyranose + strictosidine-aglycone
   catalysed by: strictosidine glucosidase (inhibited by Cu2+, serpentine); strictosidine β-glucosidase [endoplasmic reticulum lumen]
2. strictosidine-aglycone => tabersonine
3. NADPH + O2 + tabersonine + H+ => 16-hydroxytabersonine + H2O + NADP+
   catalysed by: CYP71D12; tabersonine 16-hydroxylase [endoplasmic reticulum membrane]
4. SAM + 16-hydroxytabersonine => 16-methoxytabersonine + H+ + SAH
   catalysed by: 16-hydroxytabersonine-O-methyltransferase (inhibited by SAH)
5. a reduced [NADPH-hemoprotein reductase] + 16-methoxytabersonine + O2 => (3R)-3-hydroxy-16-methoxy-1,2-didehydro-2,3-dihydrotabersonine + an oxidized [NADPH-hemoprotein reductase] + H2O
   catalysed by: tabersonine 3-oxygenase
6. (3R)-3-hydroxy-16-methoxy-1,2-didehydro-2,3-dihydrotabersonine + A(H2) => (3R)-3-hydroxy-16-methoxy-2,3-dihydrotabersonine + A
7. SAM + (3R)-3-hydroxy-16-methoxy-2,3-dihydrotabersonine => H+ + SAH + desacetoxyvindoline
   catalysed by: HM584929 [chloroplast thylakoid membrane]
8. desacetoxyvindoline + 2-oxoglutarate + O2 => succinate + CO2 + 17-O-deacetylvindoline
   catalysed by: desacetoxyvindoline 4-hydroxylase (needs or is activated by Fe2+, L-ascorbate) (inhibited by succinate, 17-O-deacetylvindoline)
9. 17-O-deacetylvindoline + acetyl-CoA => vindoline + coenzyme A
   catalysed by: deacetylvindoline 4-O-acetyltransferase (inhibited by secologanin, tabersonine, coenzyme A, tryptamine, vindoline)
10. vindoline + catharanthine => α-3',4'-anhydrovinblastine
   catalysed by: α-3',4'-anhydrovinblastine synthase [vacuole]
11. H2O + α-3',4'-anhydrovinblastine => vinblastine
12. vinblastine + O2 => 2 H+ + vincristine + H2O
13. tabersonine + O2 + a reduced [NADPH-hemoprotein reductase] => H2O + an oxidized [NADPH-hemoprotein reductase] + (3R)-3-hydroxy-1,2-didehydro-2,3-dihydrotabersonine
   catalysed by: tabersonine 3-oxygenase
14. (3R)-3-hydroxy-1,2-didehydro-2,3-dihydrotabersonine + A(H2) => (3R)-3-hydroxy-2,3-dihydrotabersonine + A
15. (3R)-3-hydroxy-2,3-dihydrotabersonine + SAM => SAH + H+ + desacetoxyvindorosine
   catalysed by: HM584929 [chloroplast thylakoid membrane]
16. 2-oxoglutarate + desacetoxyvindorosine + O2 => deacetylvindorosine + succinate + CO2
   catalysed by: desacetoxyvindoline 4-hydroxylase (needs or is activated by Fe2+, L-ascorbate) (inhibited by succinate, 17-O-deacetylvindoline)
17. deacetylvindorosine + acetyl-CoA => vindorosine + coenzyme A
   catalysed by: deacetylvindoline 4-O-acetyltransferase (inhibited by tryptamine, coenzyme A, vindoline, tabersonine, secologanin)
